EC 5.3.2.4: TDP-4-oxo-6-deoxy-alpha-D-glucose-3,4-oxoisomerase (dTDP-3-dehydro-6-deoxy-alpha-D-glucopyranose-forming)

Reaction catalysed:
- dTDP-4-dehydro-6-deoxy-alpha-D-glucose = dTDP-3-dehydro-6-deoxy-alpha-D-glucose
Other names: dTDP-4-keto-6-deoxy-D-glucose-3,4-ketoisomerase; TDP-4-keto-6-deoxy-D-glucose-3,4-ketoisomerase
Comments:
- The enzyme is involved in biosynthesis of D-mycaminose.
Class: Isomerases (EC 5.-.-.-) > Intramolecular oxidoreductases (EC 5.3.-.-) > Interconverting keto- and enol-groups (EC 5.3.2.-)
Rhea reactions: dTDP-4-dehydro-6-deoxy-alpha-D-glucose = dTDP-3-dehydro-6-deoxy-alpha-D-glucose (RHEA:31839)
